# TBC1D14
Organism: Homo sapiens
Identifier: Q9P2M4
Protein name: TBC1 domain family member 14

Regulation collected from pathway and interaction resources:
- AR (Androgen receptor) regulates transcription of TBC1D14 [HTRIdb; PMID 20610535]
- E2F4 (Transcription factor E2F4) regulates transcription of TBC1D14 [HTRIdb; PMID 17531812]
- NR1I2 (Nuclear receptor subfamily 1 group I member 2) induces transcription of TBC1D14 [HTRI, HTRIdb, DoRothEA confidence D; PMID 19129222]

Intercellular roles and location: intracellular, transmembrane